Curated chemical-gene interactions, Comparative Toxicogenomics Database
Organism: Rattus norvegicus

Effects on cell and tissue processes:
- Acenocoumarol inhibits the reaction [the compound affects peptidyl-glutamic acid carboxylation], in Microsomes, Liver (PMID 3490277)
- Acenocoumarol inhibits the reaction [the compound affects peptidyl-glutamic acid carboxylation], in Kidney, Microsomes (PMID 3490277)
- Acenocoumarol inhibits the reaction [the compound affects peptidyl-glutamic acid carboxylation], in Testis, Microsomes (PMID 3490277)
- Acenocoumarol inhibits the reaction [the compound affects peptidyl-glutamic acid carboxylation], in Lung, Microsomes (PMID 3490277)
- Acenocoumarol inhibits the reaction [the compound affects peptidyl-glutamic acid carboxylation], in Spleen, Microsomes (PMID 3490277)
- Acenocoumarol inhibits the reaction [the compound affects peptidyl-glutamic acid carboxylation], in Brain, Microsomes (PMID 3490277)
- Acenocoumarol inhibits the reaction [the compound affects peptidyl-glutamic acid carboxylation], in Heart, Microsomes (PMID 3490277)
- Acenocoumarol inhibits the reaction [the compound affects peptidyl-glutamic acid carboxylation], in Muscle, Skeletal, Microsomes (PMID 3490277)
- Phenprocoumon inhibits the reaction [the compound affects peptidyl-glutamic acid carboxylation], in Microsomes, Liver (PMID 3490277)
- Phenprocoumon inhibits the reaction [the compound affects peptidyl-glutamic acid carboxylation], in Kidney, Microsomes (PMID 3490277)
- Phenprocoumon inhibits the reaction [the compound affects peptidyl-glutamic acid carboxylation], in Testis, Microsomes (PMID 3490277)
- Phenprocoumon inhibits the reaction [the compound affects peptidyl-glutamic acid carboxylation], in Lung, Microsomes (PMID 3490277)
- Phenprocoumon inhibits the reaction [the compound affects peptidyl-glutamic acid carboxylation], in Spleen, Microsomes (PMID 3490277)
- Phenprocoumon inhibits the reaction [the compound affects peptidyl-glutamic acid carboxylation], in Brain, Microsomes (PMID 3490277)
- Phenprocoumon inhibits the reaction [the compound affects peptidyl-glutamic acid carboxylation], in Heart, Microsomes (PMID 3490277)
- Phenprocoumon inhibits the reaction [the compound affects peptidyl-glutamic acid carboxylation], in Muscle, Skeletal, Microsomes (PMID 3490277)
- Warfarin inhibits the reaction [the compound affects peptidyl-glutamic acid carboxylation], in Microsomes, Liver (PMID 3490277)
- Warfarin inhibits the reaction [the compound affects peptidyl-glutamic acid carboxylation], in Kidney, Microsomes (PMID 3490277)
- Warfarin inhibits the reaction [the compound affects peptidyl-glutamic acid carboxylation], in Testis, Microsomes (PMID 3490277)
- Warfarin inhibits the reaction [the compound affects peptidyl-glutamic acid carboxylation], in Lung, Microsomes (PMID 3490277)
- Warfarin inhibits the reaction [the compound affects peptidyl-glutamic acid carboxylation], in Spleen, Microsomes (PMID 3490277)
- Warfarin inhibits the reaction [the compound affects peptidyl-glutamic acid carboxylation], in Brain, Microsomes (PMID 3490277)
- Warfarin inhibits the reaction [the compound affects peptidyl-glutamic acid carboxylation], in Heart, Microsomes (PMID 3490277)
- Warfarin inhibits the reaction [the compound affects peptidyl-glutamic acid carboxylation], in Muscle, Skeletal, Microsomes (PMID 3490277)

Compound: vitamin K1 hydroquinone (MeSH C028843)
